5,5'-dehydrodivanillate degradation

4 reactions in ModelSEED biochemistry, ordered through shared intermediates.

1. 5,5'-dehydrodivanillate O-demethylase (rxn21200): NADH + O2 + H+ + 5,5'-Dehydrodivanillate => H2O + NAD + Formaldehyde + 2,2',3-Trihydroxy-3'-methoxy-5,5'-dicarboxybiphenyl
2. 2,2',3-trihydroxy-3'-methoxy-5,5'-dicarboxybiphenyl:oxygen 1,2-oxidoreductase (decyclizing) (rxn16136): O2 + 2,2',3-Trihydroxy-3'-methoxy-5,5'-dicarboxybiphenyl => H+ + 4-[2-(5-Carboxy-2-hydroxy-3-methoxyphenyl)-2-oxoethylidene]-2-hydroxy-2-pentenedioate
3. OH-DDVA hydrolase (rxn21201): H2O + 4-[2-(5-Carboxy-2-hydroxy-3-methoxyphenyl)-2-oxoethylidene]-2-hydroxy-2-pentenedioate => H+ + 5-Carboxyvanillic acid + 4-carboxy-2-hydroxypenta-2,4-dienoate. dG'0 -11.8 +/- 0.6 kcal/mol (eQuilibrator)
4. 5-carboxyvanillate 5-carboxy-lyase (vanillate-forming) (rxn16138): H+ + 5-Carboxyvanillic acid <=> CO2 + Vanillate

Classes: Aromatic Compound Degradation; Degradation/Utilization/Assimilation